Relations of Homo sapiens RAMAC in PhosphoSitePlus, through Pathway Commons

RAMAC has its phosphorylation controlled by MAPK1 [PMID 18220336, 18452278, 18669648, 19276368, 19690332, 20068231 and 20 more].